Characteristics and Mechanisms of Simultaneous Quinoline and Ammonium Nitrogen Removal by a Robust Bacterium Pseudomonas stutzeri H3
Characteristics and Mechanisms of Simultaneous Quinoline and Ammonium Nitrogen Removal by a Robust Bacterium Pseudomonas stutzeri H3. Jie Hu, et al. Microorganisms. 2025 Mar;13(3). PMC11945285, F7

The possible nitrogen metabolic pathway and corresponding nitrogen removal function genes present in strain H3
